Gibberellin A8 (cpd02249) in ModelSEED biochemistry

formula C19H23O7, charge -1, mass 363.0; SMILES C=C1C[C@]23C[C@@]1(O)CC[C@H]2[C@@]12C[C@H](O)[C@H](O)[C@](C)(C(=O)O1)[C@H]2[C@@H]3C(=O)[O-]; InChIKey WZRRJZYYGOOHRC-AXLMTQBOSA-M

Synonyms: 2beta-Hydroxygibberellin 1; 2beta-hydroxygibberellin 1; GA8

KEGG C03579; MetaCyc CPD-204

Formed in:
- O2 + 2-Oxoglutarate + Gibberellin 1 => CO2 + Succinate + Gibberellin A8 (rxn02157, EC  1.14.11.13, 1.14.11.13)
Consumed in:
- Gibberellin A8 => 3 H+ + Gibberellin A8-catabolite (rxn04218, EC 1.14.11.13)
- O2 + 2-Oxoglutarate + Gibberellin A8 => H2O + CO2 + Succinate + H+ + Gibberellin A8-catabolite (rxn22149, EC 1.14.11.-)
- O2 + 2-Oxoglutarate + Gibberellin A8 => CO2 + Succinate + Gibberellin A8-catabolite (rxn30779)